Organism: Thermobifida fusca (strain YX)

Sub-pathway: GMP from XMP (L-Gln route)
Step 1 of 1: GMP synthase [glutamine-hydrolyzing], gene guaA (Tfu_2589), UniProt Q47LQ0, EC 6.3.5.2
  XMP + L-glutamine + ATP + H2O = GMP + L-glutamate + AMP + diphosphate + 2 H(+) [RHEA:11680]
  Function: Catalyzes the synthesis of GMP from XMP.
  Evidence for the pathway: by sequence model

Pathway: GMP biosynthesis (purine metabolism) in Thermobifida fusca (strain YX).
